Organism: Homo sapiens
Source: CORUM
Purification: pull down
Reference: PMID 21447565

Subunits (3):
- BRD7 (bromodomain containing 7): Bromodomain-containing protein 7
- SMARCD1 (SWI/SNF related BAF chromatin remodeling complex subunit D1): SWI/SNF-related matrix-associated actin-dependent regulator of chromatin subfamily D member 1
- WDR77 (WD repeat domain 77): Methylosome protein WDR77

Complex: BRD7-BAF60A-MEP50 complex
